Relations of Homo sapiens ABO in KEGG, through Pathway Commons
The pairs below are inferred automatically from reactions and complexes. Any citations are for those, not for the pair itself.

ABO catalyses a step that follows the step catalysed by B3GLCT; B4GALT5; ENTPD3; EXTL3; GBGT1; GCNT3; GCNT4; GXYLT1; GYS2; LFNG; MGAT5B; OGT; PLOD3; PNPT1; POGLUT1; POMGNT1.
ABO catalyses a step that precedes the step catalysed by AK3; B3GLCT; B4GALT5; ENTPD3; ENTPD5; EXTL3; GBGT1; GCNT3; GCNT4; GXYLT1; LFNG; MGAT5B; OGT; PLOD3; PNPT1; POGLUT1; POMGNT1.